Signaling pathways inducing type I IFNs production in the context of bacterial infections
The dual role of type I interferons in bacterial infections: from immune defense to pathogenesis. Mingjie Qiu, et al. mBio. 2025 Jul;16(7). PMC12239577, F2

Signaling pathways inducing type I IFNs production in the context of bacterial infections. Recognition of bacterial components by pattern recognition receptors leads to the production of type I IFN. TLR2/7/8/9/13 recognizes DNA or RNA and induces type 1 IFN production through the MyD88-dependent pathway, while TLR3/4 is through the TRIF-dependent pathway. MDA-5 and RIG-I recognize RNA and interact with MAVS, which activates TBK1 and IRF to induce type I IFN production. NOD1 and NOD2 bind the downstream adaptor molecule RIP2 and activate IFN production upon recognizing specific components of bacterial peptidoglycan. DNA sensors cGAS, DDX41, and IFI16 recognize bacterial DNA or cyclic dinucleotide and induce IFN production through the STING-TBK1-IRF3 pathway, respectively. Bacteria-derived 2'3'-cGAMP could also bind STING directly and induce IFN production. ZBP1 is reported to function as a cytosolic receptor sensing Brucella abortus infection. TLR, Toll-like receptor; MyD88, myeloid differentiation primary response protein 88; MAVS, mitochondrial antiviral signaling protein; RIG-I, retinoic acid-inducible gene 1; RIP2, receptor interacting protein kinase 2; MDA-5, melanoma differentiation-associated gene 5; NOD, nucleotide-binding oligomerization domain-containing protein; STING, stimulator of interferon genes; TBK1, TANK-binding kinase 1; DDX41, DEAD-box helicase 41; IFI16, interferon gamma-inducible protein 16; ZBP1, Z-DNA binding protein 1; TRAF, TNF receptor-associated factors; TBK1, TANK binding kinase 1; IRF, interferon regulatory factor; 2'3'-cGAMP, 2'3'-cyclic GMP-AMP

Candidate Homo sapiens genes, from OCR of the figure and alias matching: MYD88, IRF5, IRF3, MAVS, NOD2, ZBP1, CGAS, IFI16, IRF7, TBK1
